Regulon: SphR regulon
Species: Thermosynechococcus elongatus BP-1
Database: RegPrecise 3
Biological process: Phosphate metabolism
Effector: Inorganic phosphate
Regulator family: OmpR
Regulator locus tag: tlr0589
Regulog: SphR - Cyanobacteria
Regulator type: Transcription factor
Regulation mode: repressor (activator)
Size: 6 genes in 3 operons
Method: comparative genomics reconstruction; positions are relative to the first gene's start codon

Regulated operons:
Operon cysR
  Site: CTTAACCC-(3)-CTTGAACC-(3)-GATTATCT at -171 (score 8.1)
  cysR (tll1671): Transcription regulator, Fnr-Crp family
Operon SYNPCC7002_A1357
  Site: ATTAAAAA-(3)-ATTAAAAA-(3)-TTTCTCTT at -268 (score 7.1)
  SYNPCC7002_A1357: Conserved hypothetical protein
Operon pstS-pstC-pstA-pstB
  Site: TTTAAACA-(3)-TTTTACCT-(3)-CTTAACTT at -51 (score 10.9)
  pstS (tlr2164): Phosphate ABC transporter, substrate-binding protein
  pstC (tlr2165): Phosphate ABC transporter, transmembrane protein 1
  pstA (tlr2166): Phosphate ABC transporter, transmembrane protein 2
  pstB (tlr2167): Phosphate ABC transporter, ATP-binding protein
